Organism: Homo sapiens
Source: Almen2009, classes

Members (5):
- DLK1, DLK2, DLL1, DLL3, DLL4

Category: Delta;Ligand